Reaction: O2 + Reduced acceptor + Dihydroceramide <-> 2 H2O + Acceptor + N-Acylsphingosine (SABIO-RK)